SFL1 regulon
Candida albicans SC5314, YEASTRACT+

Systematic name: CR_05990C_A
Product: Sfl1p
Targets: 2090 genes: 175 with DNA binding evidence, 1988 with expression evidence, 73 with both
Sign: positive means that the factor raises the gene's expression

ChIP (direct evidence; PMID 23966855). Strain SC5314. Condition: Lee's medium deprived of metionine (37oC). Genes bound (175):
AAF1, AHR1, ALS1, ATC1, BCR1, BMT1, BRG1, C1_01510W_A, C1_02330C_A, C1_03430W_A, C1_04990C_A, C1_05150C_A, C1_06320W_A, C1_09320C_A, C1_09330W_A, C1_09540W_A, C1_10840C_A, C1_10850W_A, C1_13250W_A, C1_13330C_A, C2_01220W_A, C2_01750C_A, C2_01760C_A, MNN42, C2_03700W_A,
C2_04080W_A, C2_05640W_A, C2_06570C_A, C2_06740W_A, C2_08060W_A, C3_02040C_A, C3_02060W_A, C3_03370C_A, C3_05450C_A, C3_05460W_A, C3_05990C_A, C3_07550C_A, C4_00750C_A, C4_02720C_A, C4_06420W_A, C5_01090C_A, C5_01110W_A, C5_02280C_A, C5_03450W_A, C5_04030W_A, C5_04140W_A, C5_04770W_A, C6_00290W_A, C6_00490W_A, C6_01810W_A,
C6_03600C_A, C6_03880W_A, C7_00350C_A, C7_04210C_A, CHT2, CLN3, CRZ2, CR_00040C_A, CR_01770C_A, CR_01780W_A, CR_02320W_A, CR_02630C_A, CR_03190C_A, CR_06140W_A, CTA24, CUP9, DFI1, DIP5, EFG1, FAA4, FET31, FET34, FGR15, FGR17, FLO8,
GAC2, GAL1, GAL10, GAL102, GAL7, GAP1, GLX3, HAP41, HAS1, HIT1, HMS1, HNM1, HSP104, INN1, INO2, MDR1, MIG1, MSB2, NCE102, NRG1, PDE1, PGA61, PTH2, PTR22, RAS2,
REG1, REX3, RFG1, RHB1, RHD1, RME1, RMT2, RPC31, SAP99, SEF1, SFL2, SFU1, SIS1, SIT1, SSN6, SSY1, STP2, SUA71, SUI2, SWE1, TCC1, TEC1, TIM21, TLO16, TLO34,
UME6, URA2, WOR2, YWP1, ZCF18, ZCF21, ZCF31, tA(AGC)3, tA(AGC)4, tC(GCA)2, tD(GUC)5, tD(GUC)6, tE(UUC)5, tF(GAA)1, tF(GAA)2, tF(GAA)3, tG(GCC)1, tG(UCC)2, tI(AAU)1, tI(AAU)3, tI(UAU)1, tK(UUU)1, tL(AAG)1, tL(UAA)5, tM(CAU)2,
tM(CAU)3, tN(GUU)1, tP(UGG)1, tP(UGG)2, tP(UGG)5, tQ(UUG)1, tQ(UUG)5, tR(ACG)2, tR(CCU)1, tR(UCU)5, tS(AGA)1, tS(AGA)3, tS(CAG)1, tS(GCU)2, tT(AGU)4, tT(UGU)1, tT(UGU)2, tV(AAC)2, tV(AAC)3, tV(AAC)4, tV(AAC)6, tW(CCA)2, tY(GUA)2, tY(GUA)3, tY(GUA)4

Northern blot - wt vs TF mutant (indirect evidence; PMID 17715361). Strain SC5314. Condition: SCD medium at 30oC. Genes negatively regulated (2):
ECE1, HWP1

RT-PCR - wt vs TF mutant (indirect evidence; PMID 17766464). Strain SC5314. Condition: Minimal medium. Genes negatively regulated (5):
ALS1, ALS3, ECE1, FLO8, HWP1

RT-PCR - wt vs TF mutant (indirect evidence; PMID 31941808). Strain SN152. Condition: YPD at pH 7.0 for 1h. Genes negatively regulated (1):
BRG1

RT-PCR - wt vs TF mutant (indirect evidence; PMID 31941808). Strain SN152. Condition: Acidic stress (YPD at pH 4.0 for 1h). Genes negatively regulated (1):
UME6

RT-PCR - wt vs TF mutant (indirect evidence; PMID 32173268). Strain SN76. Condition: Biofilm growth at acidic pH (RPMI at pH 4). Genes positively regulated (1):
NDT80

RT-PCR - wt vs TF mutant (indirect evidence; PMID 32173268). Strain SN76. Condition: Biofilm growth at acidic pH (RPMI at pH 4). Genes negatively regulated (2):
NPL3, WOR1

RT-PCR - wt vs TF mutant (indirect evidence; PMID 35311622). Strain SC5314. Condition: Cells treated with mutanocyclin (32 microg/mL). Genes positively regulated (1):
FCR1

Microarray analysis - TF Over-expression vs WT (indirect evidence; PMID 23966855). Strain SN76. Condition: Grown overnight in YPD at 30°C, then inoculated into 50 ml Lee's medium lacking methionine and cysteine, with a starting OD600 of 0.3, and incubated for 4 hours at 37°C.. Transcription factor gene overexpression. Genes positively regulated (772):
AAF1, AAH1, AAP1, ABP140, ABZ1, ACP12, ADE1, ADE6, ADE8, AFG3, ANB1, AOX2, AQY1, ARC1, ARF1, ARX1, ASH1, ASN1, ATP19, ATP9, ATX1, BMS1, BMT1, BMT4, BMT6,
BRF1, BRO1, BUB2, BUD21, BUD22, BUD23, C1_00090W_A, C1_00100C_A, C1_00450C_A, C1_00470C_A, C1_00980W_A, C1_01090C_A, GAC1, C1_01160C_A, C1_01530C_A, C1_01750W_A, C1_01820C_A, C1_01860W_A, C1_02100W_A, C1_02330C_A, C1_02760W_A, C1_02850W_A, C1_02960C_A, C1_03460C_A, C1_03790C_A,
C1_04040C_A, C1_04120C_A, C1_04460C_A, C1_04710C_A, C1_04970W_A, C1_04990C_A, C1_05230W_A, C1_05250W_A, C1_05330C_A, C1_05360C_A, C1_05650W_A, C1_05790W_A, C1_06070W_A, C1_06190C_A, C1_06350W_A, C1_06440C_A, C1_06470W_A, C1_06480C_A, C1_06630W_A, NAA20, C1_06770W_A, C1_06800W_A, C1_06820W_A, C1_06840C_A, C1_06890C_A,
C1_07220W_A, C1_07340W_A, SFH1, C1_08470W_A, C1_08520C_A, C1_08610C_A, C1_08710W_A, C1_09350W_A, C1_09710C_A, C1_10080W_A, C1_10240C_A, C1_10350C_A, C1_10620W_A, C1_10920W_A, C1_10970W_A, C1_11000C_A, C1_11320C_A, CWP419, C1_12000C_A, C1_12350W_A, C1_12570C_A, C1_12680W_A, C1_12760W_A, C1_12820C_A, C1_13030C_A,
C1_13060C_A, C1_13130C_A, C1_13260W_A, C2_00410C_A, C2_00420W_A, C2_00540W_A, C2_00650W_A, C2_00700W_A, C2_01070W_A, RPN9, C2_01570W_A, C2_01720C_A, C2_01800W_A, C2_02270C_A, C2_02420C_A, C2_02500W_A, C2_02540W_A, C2_02550C_A, SDH8, C2_02700C_A, C2_02710C_A, C2_03130W_A, C2_03210W_A, MNN42, SMX2,
C2_04080W_A, C2_04120C_A, CWR1, C2_04490W_A, C2_04570W_A, C2_04820W_A, C2_05060C_A, C2_05080C_A, C2_05220C_A, C2_05270W_A, C2_05300C_A, C2_05520W_A, C2_05640W_A, C2_05750W_A, C2_05760C_A, C2_05830C_A, C2_06850W_A, C2_07000W_A, C2_07030C_A, C2_07190C_A, C2_07360W_A, C2_07410W_A, C2_07840W_A, C2_07910C_A, C2_07920W_A,
C2_08180C_A, C2_08840W_A, FPK1, C2_09280C_A, C2_09290W_A, C2_09310C_A, C2_09500W_A, C2_09620W_A, C2_09660W_A, C2_09850C_A, C2_09880C_A, C2_10700C_A, ORC2, C3_00100W_A, C3_00120W_A, C3_00140W_A, C3_00410C_A, C3_00420W_A, C3_00470W_A, C3_00620C_A, C3_00840C_A, C3_01540W_A, C3_01560W_A, C3_01780C_A, C3_02020W_A,
C3_02040C_A, C3_02060W_A, C3_02070C_A, C3_02140C_A, C3_02180C_A, C3_02350W_A, C3_02570W_A, C3_03330C_A, C3_03560W_A, C3_03570C_A, C3_03830W_A, C3_04370C_A, C3_04510W_A, C3_04800C_A, C3_05080W_A, C3_05140C_A, C3_05160C_A, C3_05640W_A, C3_05860C_A, C3_05940C_A, C3_06350W_A, C3_06370C_A, C3_06390W_A, C3_06490W_A, C3_06610W_A,
C3_06760W_A, C3_07030C_A, C3_07330W_A, C3_07350W_A, C3_07380W_A, C3_07420W_A, C3_07430W_A, C3_07450C_A, PRP19, C3_07550C_A, C3_07570C_A, C3_07580W_A, C3_07600W_A, C3_07670W_A, C3_07690C_A, C3_07700W_A, C3_07800C_A, C3_07840C_A, C3_07880C_A, C3_07910W_A, C4_00060W_A, C4_00080C_A, C4_00230W_A, C4_00460C_A, C4_00490W_A,
MMM1, C4_00580W_A, C4_00750C_A, C4_01500W_A, C4_01730C_A, C4_01820C_A, C4_02090C_A, C4_02110W_A, C4_02720C_A, C4_02850W_A, C4_02950C_A, C4_03040W_A, C4_03190W_A, AIF1, C4_04300C_A, C4_04390W_A, C4_04970C_A, C4_05010W_A, C4_05230C_A, C4_05260W_A, C4_05330C_A, C4_05590W_A, C4_05640C_A, C4_05650W_A, C4_06200W_A,
C4_06210C_A, SYF1, C4_06690C_A, C4_06710W_A, SEM1, C4_07060W_A, BRR2, C4_07130W_A, C4_07240W_A, C5_00030W_A, C5_00130C_A, C5_00260W_A, C5_00310C_A, C5_00320W_A, C5_01110W_A, PPR4, C5_01430C_A, C5_01490C_A, C5_01540W_A, C5_01560C_A, C5_01900C_A, C5_01930W_A, C5_02010C_A, C5_02020C_A, PRE4,
C5_03030W_A, RUT1, C5_03100C_A, LSM7, C5_03510C_A, C5_03920C_A, C5_03940C_A, C5_04030W_A, C5_04120C_A, C5_04480C_A, C5_04640C_A, C5_04910W_A, C5_04990W_A, C5_05270C_A, C5_05340W_A, C6_00120W_A, C6_00290W_A, OCT1, C6_00360C_A, C6_00380C_A, C6_00490W_A, SME1, C6_00560W_A, C6_01420C_A, C6_01620W_A,
C6_01890C_A, C6_02180W_A, C6_02230W_A, C6_02250W_A, C6_02370C_A, C6_02430W_A, C6_02460C_A, C6_02480W_A, C6_02800W_A, C6_02940C_A, C6_03180C_A, EMF1, C6_03240W_A, C6_03370W_A, C6_04080W_A, C6_04100W_A, C6_04260C_A, C6_04420W_A, C6_04530C_A, C6_04560W_A, C6_04650W_A, C7_00040C_A, C7_00160C_A, C7_00260C_A, C7_00330C_A,
C7_00430W_A, CTR9, C7_00580C_A, C7_00880C_A, C7_01030C_A, C7_01190W_A, C7_01600W_A, C7_01660C_A, C7_01670W_A, C7_01910C_A, C7_01940C_A, C7_02000C_A, C7_02460C_A, C7_02610C_A, C7_03380W_A, C7_03400C_A, C7_03590C_A, C7_03850W_A, C7_04200C_A, CAM1-1, CAN1, CAN2, CAR2, CCC2, CCT3,
CDC19, CDC47, CDC48, CDC68, CDR2, CDR3, CDR4, CFL2, CHR1, CIP1, CMK1, CM_00220W, CM_00240W, CM_00250W, CNS1, CNT, COI1, COQ3, COQ5, COX11, COX17, COX3A, COX3B, COX5, CPA2,
CR_00310C_A, CR_00460C_A, CR_00470W_A, CR_00490W_A, CR_00750C_A, CR_01410C_A, CR_01440C_A, CR_01510C_A, CR_01570W_A, PRP24, CR_01950W_A, CR_02510W_A, CR_02570C_A, CR_02930W_A, CR_02940C_A, CR_03200C_A, CR_03230W_A, CR_03260W_A, CR_03310C_A, CR_03350C_A, CR_03360W_A, CR_03400W_A, CR_03460W_A, CR_04140W_A, CR_04170W_A,
CR_04240C_A, CR_04300W_A, CR_04370W_A, CR_04580W_A, CR_04600W_A, CR_04920W_A, CR_05210W_A, CR_05550C_A, CR_05560W_A, VPS75, CR_05910W_A, CR_06040W_A, CR_06330C_A, CR_07020W_A, CR_07030C_A, CR_07230W_A, FUN30, DBP6, CR_08480C_A, CR_08500W_A, CR_08940W_A, SLP3, CR_09010C_A, CR_09100C_A, CR_09310W_A,
CR_09350C_A, CR_09800C_A, CR_09940W_A, CR_10280W_A, CR_10410C_A, CR_10470C_A, CR_10750C_A, CR_10770W_A, CSH1, CSI2, CSR1, CTA4, CTA8, CTR1, CUP9, CYC1, CYC3, CYM1, DAG7, DBP2, DBP3, DBP7, DBP8, DIM1, DIP2,
DRE2, DRS1, EBP7, ECM1, ECM3, EFG1, EHT1, ELF1, EMP46, ENA2, ENG1, ENO1, ENP1, ERB1, ERF1, ERG20, ERV1, FAL1, FBP1, FCA1, FCR1, FCY21, FCY24, FET31, FGR2,
FHL1, FLC2, FMA1, FOX2, FOX3, FRE10, FRE9, FRP1, FRS2, FTH1, FUR1, GAL1, GAL10, GAL102, GAL7, GAP1, GCD11, GCD2, GCD6, GCV2, GCY1, GDA1, GDS1, GIS2, GLN4,
GLY1, GPD2, GPM2, GUA1, GUK1, GUS1, GUT1, GUT2, HAP43, HAS1, HBR3, HCA4, HEM15, HGH1, HGT8, HHF22, HHT2, HHT21, HNM1, HOS3, HPT1, HSP60, HSP90, HTS1, ICL1,
IFE2, IFF5, IMP1, ISA2, KIN3, KRE30, KRR1, KTI12, KTR4, LEU3, LHP1, LKH1, LSM6, LTV1, MAK16, MAK21, MAK5, MBF1, MDH1-3, MDJ2, MDR1, MEF2, MEX67, MIA40, MIH1,
MIR1, MIS12, MNN22, MNN4, MPP10, C5_01700W_A, MRF1, MRP2, MRPL40, MRR2, MRT4, MSS116, MSU1, MTM1, NAD1, NAD4, NAD5, NAD6, NAM2, NCS2, NEP1, NHP2, NIP1, NIP7, NMA111,
NMD3, NMD5, NOC2, NOG1, NOG2, NOP1, NOP13, NOP4, NOP5, NOP6, NSA1, NSA2, NTH1, NUP, OFD1, OPT1, PAN6, PDE2, PES1, PET9, PEX4, PEX7, PGA59, PHO87, PIR1,
PLB2, POM152, PRE1, PRE10, PRE6, PRM9, PRP5, PRP8, PRS5, PSF3, PST3, PTC2, PTR22, PZF1, QDR1, RAD14, RAT1, RBE1, RBR2, RBT5, RCA1, RCL1, REG1, REI1, RHD1,
RHD3, RHR2, RIO2, RIX7, RLI1, RLP24, RME1, RMP1, RMT2, RNA1, ROA1, ROD1, RPA135, RPA34, RPB8, RPC40, RPC53, RPF1, RPF2, RPL11, RPL24A, RPL32, RPL35, RPL39, RPL7,
RPN3, RPN4, RPN5, RPO26, RPO41, RPP2B, RPS12, RPS21B, RPS23A, RPS28B, RPS7A, RPT4, RPT5, RPT6, RRP15, RRP6, RRP8, RRP9, RSM22, RVB2, SAM4, SAP3, SAS10, SBA1, SCW11,
SDA1, SER2, SET6, SFL1, SFP1, SFT2, SGD1, SGT1, SHY1, SIT1, SKI2, SKN2, SLY41, SMC4, SMM1, SMT3, SOF1, SPB1, SPB4, SPT20, SSA2, SSC1, SSF1, SSN6, SSU1,
SUI2, SUV3, SYG1, TBF1, TCP1, TDH3, TES15, THG1, THI20, TIF11, TIF3, TIM12, TIM22, TIM50, TIM8, TIM9, TLO11, TLO13, TLO16, TLO34, TLO5, TLO7, TLO8, TLO9, TOM40,
TOM6, TOP1, TOP2, TPI1, TPK1, TPO3, TPO4, TPO5, TRP1, TSA1, TSA1B, TSR1, TSR2, UBA4, UGA1, UGA3, UGT51C1, UPC2, URA2, URA7, URK1, UTP20, UTP21, UTP22, UTP5,
UTP8, UTP9, VAS1, VID21, VID27, VPS24, VRP1, WOR2, WOR4, YAE1, YCF1, YCG1, YCS4, YHM2, YTM1, YWP1, ZCF28, ZPR1, ZRT2, ZUO1, CR_01860W_A, C3_07720C_A

Microarray analysis - wt vs TF overexpression (indirect evidence; PMID 23966855). Strain SC5314. Condition: Lee's medium deprived of metionine (37oC). Genes negatively regulated (256):
ABP2, AGO1, ALG5, ALS1, ALS9, ARA1, ARG3, ARR3, AUT7, BUL4, C1_00790W_A, C1_01180C_A, C1_02390W_A, C1_03490W_A, REC8, C1_05980W_A, C1_06030C_A, C1_06320W_A, C1_06620C_A, C1_07160C_A, C1_08140W_A, C1_08690W_A, C1_08780W_A, C1_09980C_A, GPC1,
C1_10520W_A, C1_10890C_A, C1_11100W_A, C1_11120C_A, C1_11610C_A, C1_12250C_A, C1_12660W_A, C1_12700W_A, ATG12, AEP3, C2_00180C_A, C2_00600C_A, C2_00940W_A, C2_01250W_A, C2_01420C_A, C2_02150C_A, BNA31, C2_04440W_A, C2_04450W_A, C2_06920C_A, C2_07140W_A, C2_07710W_A, YCK22, C2_08330W_A, IRF1,
C2_08910C_A, C2_09070C_A, C2_09110C_A, C2_09870W_A, C2_10170C_A, MET32, C3_00520W_A, C3_00590W_A, C3_00630W_A, C3_01050C_A, C3_01070C_A, C3_01590W_A, C3_01800C_A, C3_02630C_A, C3_02790W_A, C3_03370C_A, C3_04310C_A, C3_05660C_A, C3_05990C_A, C3_06550C_A, C3_06660C_A, C3_07120W_A, DRS2, YPP1, C4_00920C_A,
C4_01220C_A, C4_02570C_A, C4_03080W_A, C4_03200C_A, C4_04670C_A, C4_04860W_A, C4_04980W_A, C4_05830W_A, C4_06440C_A, C4_07220C_A, C5_00170W_A, C5_00400C_A, C5_01530C_A, C5_02350C_A, OPY1, C5_03210C_A, C5_03260C_A, C5_03810C_A, C5_03960W_A, C5_05040W_A, COR1, CMI1, C6_02140W_A, C6_02300C_A, C6_02450W_A,
C6_02640C_A, C6_03050C_A, C6_03110C_A, C6_03280W_A, C6_03540W_A, CCZ1, C6_03590C_A, C6_03800C_A, C7_00850W_A, C7_01740C_A, C7_02350C_A, C7_02420C_A, C7_02430C_A, LSM4, C7_02520W_A, C7_02960C_A, C7_03030W_A, C7_03050W_A, C7_03160W_A, C7_03260C_A, SDD3, CAP4, CAT8, CCE1, CDC13,
CDC34, CDC43, CFL1, CHO2, CHS4, CMP1, CPA1, CR_00160C_A, CR_01090W_A, CR_01790C_A, ATG13, CR_03960C_A, CR_04830C_A, CR_05480W_A, CR_05800C_A, CR_06070W_A, CR_06170W_A, HRD1, CR_06570C_A, CR_07680C_A, CR_07690W_A, CR_07830C_A, CR_08450C_A, CR_08830W_A, CR_09070C_A,
CR_09440C_A, CR_09570W_A, CR_09670C_A, CR_10610C_A, CR_10640W_A, CTA6, CTM1, CTR2, DAL5, DDR48, DOA4, DQD1, DUR32, ECM22, ECM38, EXO70, FAS1, FGR28, FLO9, FTR2, GAL4, GAP2, GAP4, GEA2, GIT2,
GIT3, GLK4, GOR1, GPX1, GRP2, GRX3, GST2, HAC1, HGT12, HGT3, HPC2, HYR3, HYR4, INN1, IPP1, IRO1, KAR9, KIS2, LAP41, LCB4, LPG20, LTE1, LYS1, MCD4, MED16,
MET16, MEU1, MNN1, MNT4, MPT5, MRV8, MSB2, MXR1, NAT4, NCE103, NRM1, OPT2, PDB1, PDR17, PEA2, PEX8, PGA32, PGA33, PGA4, PGA45, PGA54, PHO13, PHR1, PLD1, POL1,
PRC2, PSF1, PSY2, RHB1, RHO1, RIM13, RIP1, RVS162, SEC1, SEC2, SEC61, SEP7, SHM1, SMC1, SRR1, SRT1, SSN8, SSO2, STB3, STE13, TPS1, TUB1, UGP1, VAC8, VPS15,
VPS20, VTI1, WSC1, WSC2, YHB5, ZCF27

Microarray analysis - TF Over-expression vs WT (indirect evidence; PMID 23966855). Strain SN76. Condition: Grown overnight in YPD at 30°C, then inoculated into 50 ml Lee's medium lacking methionine and cysteine, with a starting OD600 of 0.3, and incubated for 4 hours at 37°C.. Transcription factor gene overexpression. Genes negatively regulated (802):
ACH1, ADH3, ADH5, ADO1, AHP1, AHR1, ALG7, ALG9, ALS2, ALS3, ALS4, AMO1, AMS1, APC1, APE3, APT1, ARF3, ARH2, ARO10, ASM3, ASR1, ASR2, ASR3, ATF1, ATP18,
AUR1, AVT7, AXL2, AYR1, AYR2, BCR1, BEM1, BEM2, BMT5, BNI1, BRG1, BUD14, BUD2, BUD7, BUL1, C1_00020C_A, C1_00310W_A, C1_00420W_A, C1_00570C_A, C1_00580W_A, C1_00660C_A, C1_01360C_A, HOT1, C1_01710W_A, C1_01850C_A,
C1_01930W_A, C1_02060W_A, C1_02500W_A, C1_02510W_A, C1_02730W_A, C1_02740C_A, C1_03170C_A, C1_03910C_A, NUE2, C1_04220C_A, C1_04470C_A, C1_04490W_A, C1_04580C_A, C1_04640W_A, C1_04700C_A, C1_04780C_A, C1_04910C_A, C1_05190C_A, C1_05200C_A, C1_05400C_A, C1_05440C_A, C1_05520W_A, C1_05920W_A, C1_05950C_A, C1_05990C_A,
C1_06270W_A, C1_06360W_A, C1_06420C_A, C1_06970C_A, C1_07040C_A, C1_08040W_A, OSH2, C1_08340C_A, C1_08680C_A, C1_08890C_A, C1_08900W_A, C1_09210C_A, C1_09220W_A, C1_09310C_A, C1_09340C_A, C1_09570W_A, C1_09650W_A, RFA3, C1_09740C_A, C1_09780C_A, CUB1, HNV1, C1_10090C_A, C1_10310W_A, C1_10320W_A,
C1_10420C_A, C1_10580C_A, TCB1, C1_11140W_A, C1_11200W_A, C1_11250W_A, C1_11600W_A, C1_11620W_A, YSF3, C1_11920W_A, C1_12180C_A, C1_12430W_A, C1_12470W_A, C1_12480W_A, MMS2, C1_12710C_A, C1_12740W_A, C1_12920C_A, C1_12940C_A, C1_13100W_A, C1_13430C_A, C1_13790C_A, C1_14030W_A, APL1, C1_14050C_A,
C1_14060W_A, C1_14160W_A, C1_14170W_A, C1_14180W_A, C1_14190C_A, C1_14200W_A, RSC8, C1_14250C_A, C1_14310W_A, C1_14320C_A, C1_14350W_A, C1_14430C_A, RPN11, C1_14470W_A, C1_14500C_A, C1_14530W_A, C2_00270C_A, C2_00390C_A, C2_00590W_A, C2_00790C_A, C2_01040W_A, ENT2, C2_01530C_A, C2_01540W_A, C2_01750C_A,
C2_01930C_A, ZRC1, C2_02390W_A, C2_02410W_A, BNA32, C2_02660W_A, C2_02720W_A, C2_02800W_A, C2_03020C_A, C2_03340W_A, C2_03530W_A, C2_04100W_A, C2_04180C_A, RIM111, C2_04300C_A, C2_04330C_A, C2_04340C_A, C2_04620W_A, C2_04750W_A, C2_05130W_A, C2_05350C_A, ECS2, C2_05560W_A, C2_05570C_A, C2_05580W_A,
C2_05770W_A, C2_05850C_A, C2_06090W_A, C2_06630C_A, C2_06770W_A, C2_06800C_A, ZTA1, C2_07080C_A, C2_07220W_A, C2_07540W_A, C2_07650C_A, C2_07700C_A, C2_07720C_A, C2_07760W_A, C2_08100W_A, C2_08920W_A, C2_08950W_A, C2_09560C_A, C2_09590C_A, C2_09760W_A, C2_09810C_A, C2_09820W_A, C2_09910C_A, C2_10020C_A, C2_10200W_A,
C2_10330C_A, C2_10470C_A, C3_00170C_A, C3_00210C_A, C3_00360W_A, C3_00790W_A, EIS1, C3_00910W_A, C3_01020W_A, C3_01130C_A, C3_01180C_A, C3_01420C_A, C3_01620W_A, PAL1, C3_01900C_A, C3_01940C_A, C3_02080W_A, C3_02090C_A, C3_02330C_A, C3_02340W_A, C3_02710W_A, C3_02850C_A, C3_02920W_A, WSS1, C3_03210W_A,
C3_03410C_A, C3_03680W_A, C3_03920W_A, QCR6, C3_04130W_A, C3_04190W_A, C3_05300C_A, C3_05330C_A, C3_05510W_A, C3_05550C_A, C3_05680W_A, C3_05880C_A, HAL3, C3_06110C_A, C3_06290W_A, C3_06400C_A, C3_06410C_A, C3_06520C_A, C3_06670C_A, C3_06690C_A, C3_06800C_A, C3_06990W_A, C3_07070C_A, C3_07140C_A, EVP1,
C3_07770C_A, C4_00330C_A, C4_00710W_A, C4_00730C_A, C4_00800W_A, C4_00820W_A, C4_00840W_A, C4_01230C_A, C4_01240C_A, C4_01430C_A, C4_01560C_A, C4_01860C_A, C4_03130W_A, C4_03230C_A, C4_03300C_A, C4_03530W_A, C4_03690C_A, C4_03860C_A, C4_03930C_A, C4_04020C_A, C4_04240C_A, C4_04250W_A, C4_04280C_A, C4_04330C_A, C4_04380C_A,
SAK1, C4_04620C_A, C4_04760C_A, C4_04800W_A, C4_05380C_A, C4_05790W_A, C4_05900C_A, REV1, C4_06420W_A, C4_06810C_A, C4_07040W_A, C5_01070C_A, C5_01220W_A, C5_01230C_A, C5_01290C_A, C5_01410C_A, C5_01440C_A, SRG1, C5_02390C_A, C5_02450W_A, C5_02510C_A, C5_02520W_A, C5_03150W_A, C5_03170C_A, C5_03430W_A,
C5_03570W_A, C5_03910C_A, C5_03930C_A, C5_04260W_A, C5_04330W_A, C5_04410C_A, C5_04470C_A, C5_04860C_A, C5_04950C_A, C5_05210W_A, C5_05360C_A, C6_00240C_A, C6_00540W_A, C6_00890W_A, AIP5, C6_00930C_A, C6_00940C_A, C6_01450C_A, C6_01470W_A, C6_01520W_A, C6_01870C_A, C6_01940W_A, C6_02090C_A, C6_02150C_A, C6_02160W_A,
C6_02200C_A, C6_02310W_A, C6_02330W_A, C6_02490C_A, C6_02530C_A, C6_02790C_A, C6_02980C_A, C6_03000C_A, C6_03040C_A, C6_03090W_A, C6_03260W_A, C6_03300C_A, C6_03310W_A, C6_03880W_A, C6_03950C_A, C6_03960W_A, C6_04120C_A, C6_04250W_A, C6_04410C_A, C7_00120W_A, C7_00130W_A, C7_00190W_A, C7_00350C_A, C7_00910C_A, C7_00920C_A,
KEX1, C7_01230C_A, C7_01320W_A, C7_01390W_A, C7_01500W_A, C7_01510W_A, C7_01680C_A, C7_02530C_A, C7_02540W_A, C7_02660C_A, C7_02670W_A, DOA10, C7_03040W_A, C7_03150W_A, C7_03350C_A, C7_03410C_A, C7_03480W_A, C7_03690W_A, C7_03890C_A, C7_04210C_A, C7_04240C_A, CAN3, CCN1, CDC10, CDC12,
CDC15, CDC24, CDC3, CDC4, CDC42, CDC50, CDC55, CDC7, CDG1, CDR11, CDS1, CEK1, CGR1, CHA1, CHK1, CHL4, CHO1, CHS3, CHS5, CHS8, CHT1, CIS2, CKS1, CLA4, CLG1,
COF1, COX13, COX4, COX6, CPH1, CRD2, CRZ1, CR_00220W_A, CR_00290W_A, CR_01020C_A, CR_01080W_A, CR_01280C_A, GPI15, CR_01670W_A, CR_02100C_A, FRK1, CR_02260C_A, CR_02270C_A, CR_02300C_A, CR_02380C_A, CR_02390W_A, CR_02430C_A, CR_02630C_A, CR_02780W_A, CR_02800C_A,
MRP21, CR_03020C_A, CR_03130W_A, CR_03700C_A, CR_03860C_A, CR_03930C_A, SEC63, CR_04120C_A, CR_04500C_A, CR_04770C_A, CR_04860C_A, CR_04940W_A, CR_05500C_A, CR_05540C_A, CR_05710C_A, CR_05750W_A, CR_05770W_A, CR_06020W_A, CR_06270W_A, CR_06510W_A, CR_06980W_A, CR_07190W_A, CR_07220C_A, CR_08270W_A, CR_08420W_A,
CR_08430W_A, CR_08640C_A, CR_08980C_A, CR_09040W_A, CR_09140C_A, CR_09150W_A, CR_09330C_A, UBC7, CR_09410W_A, CR_09460C_A, CR_09490W_A, CR_09530C_A, CR_09580C_A, CR_09840C_A, CR_09930W_A, CR_10020C_A, CR_10060W_A, CR_10190C_A, CSP2, CST5, CTP1, CUE5, CYB5, CZF1, DAL9,
DCK1, DCK2, DDI1, DEF1, DFG5, DFI1, DIE2, DLD1, DLD2, DOG1, DOS2, DOT5, DPM2, DPP3, DUG3, DUN1, DUR7, EAF3, ECE1, ECM33, ECM331, ECM4, ECM42, EMP24, EMP70,
ENA21, END3, ERG10, ERG13, EXG2, EXO1, FAR1, FAS2, FAV2, FDH3, FGR16, FGR27, FGR38, FGR6-1, FPG1, GAC2, GAD1, GAT1, GBP2, GCN2, GDB1, GDI1, GIN1, GIT1, GLG2,
GLO1, GLO2, GLO3, GLX3, GPH1, GPX2, GRE2, GSH2, GSY1, GWT1, HAL21, HAL22, HEM4, HFL1, HGC1, HGT18, HGT6, HHO1, HMO1, HOG1, HSM3, HSP104, HSP21, HSP70, HST7,
HWP1, HYR1, IFF6, IFG3, IFI3, IFM3, IFR1, IHD1, IHD2, ILV1, IML2, INO1, IPK1, IRA2, IRR1, ISN1, ITR1, JAB1, KEX2, KIP1, KIP2, KIP4, KIS1, KOG1, KRE9,
LAG1, LCB2, LMO1, LPD1, LPT1, LSC1, LSC2, LSP1, LYS142, MAL31, MCM1, MCR1, MCT1, MDG1, MED11, MED9, MEP1, MET15, MET3, MET4, MHP1, MKK2, MLH3, MLS1, MMS21,
MNN24, MOB2, MODF, MP65, MPH1, MRP17, MRP8, MSH2, MSO1, MTLA1, MYO1, MYO5, NAT5, NCR1, NGT1, NPR1, NUO1, NUP60, OCA1, OCA6, OFI1, OPI1, OPI3, OPT3, OPT4,
OPT6, ORC3, OSH3, PAN3, PBP2, PBS2, PCL5, PDC12, PDK2, PDS5, PEP1, PEX22, PFK26, PFY1, PGA13, PGA18, PGA23, PGA28, PGA48, PGA53, PGA55, PGA56, PGM2, PHM7, PHO8,
PHO88, PIKA, PIL1, PIN3, PKC1, PLB3, PLB5, PLC1, PMC1, PMM1, PMS1, POL93, POT1-2, POX1, PPG1, PPH21, PRN2, PRN4, PRR2, PSD2, PST1, PST2, PTP1, PTP3, PUT3,
RAD52, RAD57, RAS1, RAX2, RBT1, RBT4, RCY1, REV3, RFC52, RFX2, RGD3, RHO2, RHO3, RIB5, RIM101, RIM21, RNH1, ROM2, RPL15A, RPL16A, RPL4B, RPS27A, RRD1, RSR1, SAC7,
SAH1, SAM35, SAM37, SAM51, SAP4, SAP5, SAP6, SAS2, SCS7, SDH1, SDH2, SEC13, SEC24, SEC7, SEC8, SEN1, SET3, SFH5, SFI1, SFL2, SHE3, SIM1, SLC1, KER1, SMF3,
SNF7, SNG3, SNG4, SNL1, SNX4, SOD5, SPC3, SPE2, SPO7, SPO72, SPT23, SRB1, SRD1, SRO77, SSD1, SSK1, SSR1, SSU81, SSY1, STE50, SUA72, SUI1, SUL2, SUN41, SUR7,
SVF1, SWI6, TAF60, TAR1, TEC1, TEL1, TERT, TFS1, THI6, TIP20, TPS2, TRP5, TRX1, TUB2, TUB4, UBC15, UBC8, UEC1, UGA32, UME6, URA3, VAC7, VAM3, VAN1, VCX1,
VMA2, VMA4, VMA5, VPS16, VPS41, VPS70, WOR3, WSC4, YAK1, YBL053, YBP1, YCK2, YDC1, YKE2, YKU80, YMC2, YPT52, YPT72, YVC1, ZCF15, ZCF16, ZCF18, ZCF30, ZCF38, ZCF9,
ZDS1, CR_05040W_A

Microarray analysis - wt vs TF overexpression (indirect evidence; PMID 23966855). Strain SC5314. Condition: Lee's medium deprived of metionine (37oC). Genes positively regulated (154):
ADH1, ADK1, AGC1, AHA1, ASG1, ATO5, BAT21, BTA1, C1_00160C_A, C1_01150C_A, C1_01540W_A, C1_01590C_A, C1_02950W_A, C1_03830C_A, CIS308, C1_04180W_A, C1_04340C_A, C1_05220C_A, C1_06340W_A, C1_06430C_A, C1_09040C_A, C1_09110W_A, C1_09240C_A, C1_09520C_A, C1_10880W_A,
C1_11160C_A, C1_11880W_A, C1_12750C_A, C1_13330C_A, C1_13370W_A, C1_14020W_A, HMA1, C2_01690W_A, C2_02820C_A, C2_03560C_A, C2_05160C_A, C2_05840W_A, C2_08580W_A, PPR11, C3_01430W_A, C4_00660W_A, C4_00690C_A, C4_01930C_A, C4_02260C_A, C4_02740W_A, DNF3, C4_03730C_A, C4_03760W_A, C4_04500C_A, C4_05580C_A,
RVB1, C4_06910W_A, C4_07150W_A, C5_00250C_A, C5_01310W_A, C5_02280C_A, C5_02590C_A, C5_03370C_A, C5_05240C_A, C6_00680C_A, C6_02290C_A, C6_02900C_A, C6_02950C_A, C6_03070C_A, C6_03390W_A, C6_03550C_A, C6_03600C_A, C6_03730C_A, C6_04190C_A, C6_04230W_A, C7_00500W_A, C7_02010C_A, C7_02340C_A, C7_02930C_A, CCT6,
CFL5, CR_00670C_A, CR_01260W_A, CR_01710W_A, CR_02030C_A, CR_03250C_A, CR_04150W_A, CR_04970C_A, CR_06840W_A, CR_07170W_A, CR_08110W_A, CTA2, CTA26, CYP1, DUR35, DUR4, EFT2, ERG1, ERG11, ERG251, FBA1, FRP6, GAP6, GDH2, GIT4,
GRX1, HEM13, HGT7, HSP30, IMP4, JIP5, KTI11, LAS1, LEM3, LYS144, MDM34, MIG1, MNN14, MOH1, MRP7, MRS7, MRV5, MSW1, NAP1, NOT4, NRG1, OP4, OPY2, PCL7, PDC11,
PGA6, POP3, POP4, PSO2, PUP3, RBF1, RNR22, RPL14, RPL82, RPL9B, RPS5, RPS6A, RRS1, SAC6, SEC6, SEF1, SPL1, SRP40, SST2, STE2, SUP35, SUR2, SWE1, TEF1, TEF2,
TIF34, TIF5, TRM9, URA4
